ZP1 (Homo sapiens): relations recorded in Comparative Toxicogenomics Database
Pathway Commons computed the links between genes from records about chemicals. Many just mean that two genes share a chemical or a treatment in the cited papers.

ZP1 is affected by Archazolid B [PMID 25218289]; CGP 52608 [PMID 28238834]; N-Nitrosopyrrolidine [PMID 32234424]; O-methyleugenol [PMID 32234424]; benzo[a]pyrene [PMID 21871943, 27901495, 30157460, 32234424]; bisphenol A [PMID 31601247]; cadmium atom [PMID 24376830]; perfluorooctane-1-sulfonic acid [PMID 25812627]; perfluorooctanoic acid [PMID 25812627]; silicon dioxide [PMID 25895662]; valproic acid [PMID 29154799].
ZP1 is in a complex with RORA.